Pathway: RNA degradation - Homo sapiens (human)
KEGG pathway hsa03018
Organism: Homo sapiens (human) (Eukaryotes > Animals > Mammals > Primates)
Class: Genetic Information Processing > Folding, sorting and degradation

The correct processing, quality control and turnover of cellular RNA molecules are critical to many aspects in the expression of genetic information. In eukaryotes, two major pathways of mRNA decay exist and both pathways are initiated by poly(A) shortening of the mRNA. In the 5' to 3' pathway, this is followed by decapping which then permits the 5' to 3' exonucleolytic degradation of transcripts. In the 3' to 5' pathway, the exosome, a large multisubunit complex, plays a key role. The exosome exists in archaeal cells, too. In bacteria, endoribonuclease E, a key enzyme involved in RNA decay and processing, organizes a protein complex called degradosome. RNase E or R interacts with the phosphate-dependent exoribonuclease polynucleotide phosphorylase, DEAD-box helicases, and additional factors in the RNA-degrading complex.

Interactions and regulation
* Key: -> activation, -| inhibition, => induced expression, =| repressed expression, --- binding, -+- dissociation, ..> indirect effect, -/- lost interaction, ... state change.
* PAN2 --- PAN3
* PABPC4L group (PABPC4L, PABPC5, PABPC1, PABPC1L2A, PABPC3, PABPC1L2B, PABPC1L, PABPC4) --- TOB1 group (TOB1, TOB2, BTG3, BTG4, BTG1, BTG2)
* PABPC4L group -> PAN3 (binding/association)
* PABPC4L group -> CNOT7/CNOT8

Genes
* TOB1 (10140): transducer of ERBB2, 1 [K14443]
* MPHOSPH6 (10200): M-phase phosphoprotein 6 [K12593]
* C1D (10438): C1D nuclear receptor corepressor [K12592]
* TOB2 (10766): transducer of ERBB2, 2 [K14443]
* BTG3 (10950): BTG anti-proliferation factor 3 [K14443]
* TENT4A (11044): terminal nucleotidyltransferase 4A [K03514; EC 2.7.7.19]
* LSM6 (11157): LSM6 homolog, U6 small nuclear RNA and mRNA degradation associated [K12625]
* EXOSC8 (11340): exosome component 8 [K12586]
* DIS3L (115752): DIS3 like exosome 3'-5' exoribonuclease [K18681; EC 3.1.13.-]
* EXOSC6 (118460): exosome component 6 [K12587]
* NUDT16 (131870): nudix hydrolase 16 [K16855; EC 3.6.1.62, 3.6.1.64]
* PABPC4L (132430): poly(A) binding protein cytoplasmic 4 like [K13126]
* PABPC5 (140886): poly(A) binding protein cytoplasmic 5 [K13126]
* PNLDC1 (154197): PARN like ribonuclease domain containing exonuclease 1 [K01148; EC 3.1.13.4]
* DDX6 (1656): DEAD-box helicase 6 [K12614; EC 5.6.2.7]
* DCP2 (167227): decapping mRNA 2 [K12613; EC 3.6.1.62]
* DHX36 (170506): DEAH-box helicase 36 [K14442; EC 5.6.2.6]
* DCP1B (196513): decapping mRNA 1B [K12611; EC 3.-.-.-]
* ENO1 (2023): enolase 1 [K01689; EC 4.2.1.11]
* ENO2 (2026): enolase 2 [K01689; EC 4.2.1.11]
* ENO3 (2027): enolase 3 [K01689; EC 4.2.1.11]
* PATL1 (219988): PAT1 homolog 1, processing body mRNA decay factor [K12617]
* XRN2 (22803): 5'-3' exoribonuclease 2 [K12619; EC 3.1.13.-]
* DIS3 (22894): DIS3 exosome endoribonuclease and 3''-5'' exoribonuclease [K12585; EC 3.1.13.-]
* EXOSC7 (23016): exosome component 7 [K12589]
* CNOT1 (23019): CCR4-NOT transcription complex subunit 1 [K12604]
* EXOSC2 (23404): exosome component 2 [K03679]
* MTREX (23517): Mtr4 exosome RNA helicase [K12598; EC 5.6.2.6]
* EDC4 (23644): enhancer of mRNA decapping 4 [K12616]
* LSM5 (23658): LSM5 homolog, U6 small nuclear RNA and mRNA degradation associated [K12624]
* CNOT6L (246175): CCR4-NOT transcription complex subunit 6 like [K12603; EC 3.1.13.4]
* PAN3 (255967): poly(A) specific ribonuclease subunit PAN3 [K12572]
* LSM4 (25804): LSM4 homolog, U6 small nuclear RNA and mRNA degradation associated [K12623]
* CNOT10 (25904): CCR4-NOT transcription complex subunit 10 [K12607]
* PABPC1 (26986): poly(A) binding protein cytoplasmic 1 [K13126]
* LSM1 (27257): LSM1 homolog, mRNA degradation associated [K12620]
* LSM3 (27258): LSM3 homolog, U6 small nuclear RNA and mRNA degradation associated [K12622]
* DCPS (28960): decapping enzyme, scavenger [K12584; EC 3.6.1.59]
* CNOT7 (29883): CCR4-NOT transcription complex subunit 7 [K12581]
* HSPA9 (3313): heat shock protein family A (Hsp70) member 9 [K04043]
* HSPD1 (3329): heat shock protein family D (Hsp60) member 1 [K04077; EC 5.6.1.7]
* PABPC1L2A (340529): poly(A) binding protein cytoplasmic 1 like 2A [K13126]
* CNOT2 (4848): CCR4-NOT transcription complex subunit 2 [K12605]
* CNOT3 (4849): CCR4-NOT transcription complex subunit 3 [K12580]
* CNOT4 (4850): CCR4-NOT transcription complex subunit 4 [K10643; EC 2.3.2.27]
* PABPC3 (5042): poly(A) binding protein cytoplasmic 3 [K13126]
* PARN (5073): poly(A)-specific ribonuclease [K01148; EC 3.1.13.4]
* EXOSC3 (51010): exosome component 3 [K03681]
* EXOSC1 (51013): exosome component 1 [K07573]
* LSM7 (51690): LSM7 homolog, U6 small nuclear RNA and mRNA degradation associated [K12626]
* LSM8 (51691): LSM8 homolog, U6 small nuclear RNA associated [K12627]
* PFKL (5211): phosphofructokinase, liver type [K00850; EC 2.7.1.11]
* PFKM (5213): phosphofructokinase, muscle [K00850; EC 2.7.1.11]
* PFKP (5214): phosphofructokinase, platelet [K00850; EC 2.7.1.11]
* EXOSC9 (5393): exosome component 9 [K03678]
* EXOSC10 (5394): exosome component 10 [K12591; EC 3.1.13.-]
* XRN1 (54464): 5'-3' exoribonuclease 1 [K12618; EC 3.1.13.-]
* EXOSC4 (54512): exosome component 4 [K11600]
* BTG4 (54766): BTG anti-proliferation factor 4 [K14443]
* DCP1A (55802): decapping mRNA 1A [K12610; EC 3.-.-.-]
* EXOSC5 (56915): exosome component 5 [K12590]
* CNOT6 (57472): CCR4-NOT transcription complex subunit 6 [K12603; EC 3.1.13.4]
* LSM2 (57819): LSM2 homolog, U6 small nuclear RNA and mRNA degradation associated [K12621]
* TENT4B (64282): terminal nucleotidyltransferase 4B [K03514; EC 2.7.7.19]
* PABPC1L2B (645974): poly(A) binding protein cytoplasmic 1 like 2B [K13126]
* SKIC2 (6499): SKI2 subunit of superkiller complex [K12599; EC 5.6.2.6]
* BTG1 (694): BTG anti-proliferation factor 1 [K14443]
* BTG2 (7832): BTG anti-proliferation factor 2 [K14443]
* EDC3 (80153): enhancer of mRNA decapping 3 [K12615]
* PABPC1L (80336): poly(A) binding protein cytoplasmic 1 like [K13126]
* SKIC8 (80349): SKI8 subunit of superkiller complex [K12602]
* ZCCHC7 (84186): zinc finger CCHC-type containing 7 [K12597]
* PNPT1 (87178): polyribonucleotide nucleotidyltransferase 1 [K00962; EC 2.7.7.8]
* PABPC4 (8761): poly(A) binding protein cytoplasmic 4 [K13126]
* CNOT9 (9125): CCR4-NOT transcription complex subunit 9 [K12606]
* CNOT8 (9337): CCR4-NOT transcription complex subunit 8 [K12581]
* SKIC3 (9652): SKI3 subunit of superkiller complex [K12600]
* PAN2 (9924): poly(A) specific ribonuclease subunit PAN2 [K12571; EC 3.1.13.4]

Related pathways
* mRNA surveillance pathway

References
* Houseley J and Tollervey D. The many pathways of RNA degradation. Cell 136:763-76 (2009) doi:10.1016/j.cell.2009.01.019
* Buttner K et al. The exosome: a macromolecular cage for controlled RNA degradation. Mol Microbiol 61:1372-9 (2006) doi:10.1111/j.1365-2958.2006.05331.x
* Schilders G et al. Cell and molecular biology of the exosome: how to make or break an RNA. Int Rev Cytol 251:159-208 (2006) doi:10.1016/S0074-7696(06)51005-8
* Hartung S and Hopfner KP. The exosome, plugged. EMBO Rep 8:456-7 (2007) doi:10.1038/sj.embor.7400961
* Carpousis AJ. The RNA degradosome of Escherichia coli: an mRNA-degrading machine assembled on RNase E. Annu Rev Microbiol 61:71-87 (2007) doi:10.1146/annurev.micro.61.080706.093440
* Marcaida MJ et al. The RNA degradosome: life in the fast lane of adaptive molecular evolution. Trends Biochem Sci 31:359-65 (2006) doi:10.1016/j.tibs.2006.05.005
* Condon C. Maturation and degradation of RNA in bacteria. Curr Opin Microbiol 10:271-8 (2007) doi:10.1016/j.mib.2007.05.008
